Drug: Anticoagulant citrate dextrose (USP)
KEGG drug D02953

## Properties
  Formula: (C6H8O7). (C6H5O7. 3Na. 2H2O). (H2PO4. Na. H2O). (C6H12O6. H2O)
  Exact mass: 822.0643
  Mol weight: 822.39
  Component: (Anhydrous citric acid | Citric acid monohydrate), (Sodium citrate hydrate | Sodium citrate), Dextrose

## Efficacy
  Anticoagulant (for storage of whole blood)

## Products
  ACD BLOOD-PACK UNITS (PL 146 PLASTIC) (Fenwal); ACD (Terumo BCT)

## Comment
  A sterile solution of Citric acid, Sodium citrate, and Dextrose in water for injection
  Product: D02953<US>

## Cross-references
  PubChem: 17397110
